tetradecanoyl-9-ene-acid (cpd16829) in ModelSEED biochemistry

Formed in:
- tetradecanoyl-9-ene-acid [outside] <=> tetradecanoyl-9-ene-acid [inside] (rxn13131)
Consumed in:
- ATP + CoA + H+ + tetradecanoyl-9-ene-acid <=> PPi + AMP + tetradecanoyl-9-ene-CoA (rxn12926)